Subunit: NDUFS3
Organism: Homo sapiens

Complexes listed under this subunit:
1. Ecsit complex (ECSIT, NDUFS3, TOM20): NDUFS3, TOMM20, ECSIT [CORUM, Compleat; PMID 17344420]
2. Ecsit complex (ECSIT, NDUFS3, NDUFAF1): NDUFS3, ECSIT, NDUFAF1 [CORUM, Compleat; PMID 17344420]
3. Respiratory chain complex I (early intermediate NDUFAF1 assembly), mitochondrial: NDUFS7, NDUFS3, NDUFB6, MT-ND1, NDUFA6, NDUFA9, NDUFAF1 [CORUM, Compleat; PMID 17557076]